LIMK1
Type: protein
Organism: Homo sapiens
Identifier: P53667
Protein name: LIM domain kinase 1

Targets:
LIMK1 up-regulates the activity of AURKA by phosphorylation. PMID 22214762
LIMK1 down-regulates CFL1 by phosphorylation at Ser3. PMID 18079118
LIMK1 down-regulates the activity of CFL2 by phosphorylation at Ser3. PMID 9655398